Relations of Homo sapiens L-glutamic acid in INOH, through Pathway Commons
Pathway Commons derived these pairs by rule from the database's reactions. Any PMIDs belong to those reactions, and may not test the pair. Where INOH names a whole class, such as kinases, every member is listed, tested or not.

L-glutamic acid is produced from ADP; Orthophosphate.